Carbamoyl-phosphate synthase (gene (GENBANK) CARBAMOYL-PHOSPHATE SYNTHASE, UniProt A5UK38, HMDBP12571); also called Carbamoyl phosphate synthetase, SYN3, CPSase

Organism: Methanobrevibacter smithii ATCC 35061
EC: 6.3.4.16
Specific function: Catalyzes the synthesis of carbamoyl phosphate from ATP, ammonium and bicarbonate. Proceeds via a three-step mechanism, i.e. the phosphorylation of hydrogencarbonate to carboxyphosphate, a nucleophilic attack of ammonia on carboxyphosphate yielding carbamate, and the phosphorylation of carbamate forming carbamoyl phosphate. In M.smithii, the predominant archaeon in the human gut, one function of this enzyme may be to sequester ammonia, a scarce nutrient in the intestine which is the major source of nitrogen in M.smithii for the biosynthesis of nucleotides, amino acids, and many other metabolites.
Domains: ATP-grasp_3 (PF02655)

Associated metabolites:
Carbamoyl

Gene Ontology:
Molecular function: magnesium ion binding; ATP binding; manganese ion binding; carbamoyl-phosphate synthase (ammonia) activity

References:
PMID 17563350, PMID 23107800